Organism: Homo sapiens

Regulation collected from pathway and interaction resources:
E2F4 (Transcription factor E2F4) regulates transcription of [this gene product] [HTRIdb; PMID 17531812]
Binding partners, no direction known: BLK [HuRI, InnateDB; PMID 25416956]; CALCOCO2 [HPRD, SPIKE; PMID 16189514, 17145710]; CCDC85B [HPRD, SPIKE; PMID 16189514]; DVL2 [HPRD, SPIKE; PMID 16189514, 17145710]; EHMT2 [HPRD, SPIKE; PMID 16189514, 17145710]; FXR2 [HPRD, SPIKE; PMID 16189514]; GRN [HINT, HuRI; PMID 25910212]; HGS [HPRD, HuRI, SPIKE; PMID 16189514, 17145710]; HOOK2 [HPRD, SPIKE; PMID 16189514, 17145710]; KHDRBS3 [HPRD, SPIKE; PMID 16189514, 17145710]; MLH1 [HINT, HuRI, IntAct; PMID 25910212, 27229929]; NECAB2 [HPRD, SPIKE; PMID 16189514]; NINL [HPRD, SPIKE; PMID 16189514]; PLSCR1 [HPRD, SPIKE; PMID 16189514, 17145710]; PRPF31 [HINT, HuRI; PMID 25910212]; RAD51D [HINT, HuRI; PMID 25910212]; RAD54B [HPRD, SPIKE; PMID 16189514, 17145710]; RBMX [HPRD, SPIKE; PMID 16189514, 17145710]; SMAD3 [HINT, HuRI, IntAct; PMID 25910212, 31515488]; TRAF2 [HPRD, SPIKE; PMID 16189514, 17145710]; TSC22D4 [HPRD, SPIKE; PMID 16189514, 17145710]; UBQLN4 [HPRD, SPIKE; PMID 16713569, 17145710]; USHBP1 [HPRD, HuRI, SPIKE; PMID 16189514, 17145710]; ZNRD2 [HPRD, SPIKE; PMID 16189514, 17145710]

Intercellular roles and location: intracellular

Target: CCDC33
Identifier: Q8N5R6
Protein name: Coiled-coil domain-containing protein 33